Possible Homo sapiens genes, matched automatically to the figure's text: TF, SLC39A14, RNF217, FTMT, DHODH, GPX4, SLC25A39

Caption: Mechanisms of ferroptosis in endothelial cells. The intricate metabolic and signaling processes involved in ferroptosis, a type of controlled cell death marked by iron-dependent lipid peroxidation, particularly in endothelial cells, are depicted in this picture. Iron buildup triggers ferroptosis, which is controlled by ferroportin (FPN) and hepcidin and mediated by the transferrin receptor (TFR1). Increased labile iron pool (LIP) from iron overload catalyzes the Fenton reaction, which produces lipid reactive oxygen species (ROS) and peroxidation products (such PL-PUFA-OOH). Several important defense mechanisms against ferroptosis are highlighted in the figure. By converting CoQ10 to ubiquinol (CoQoH2), which scavenges ROS, the mitochondrial protein MitoNEET and the ferroptosis suppressor protein 1 (FSP1) have been demonstrated to preserve mitochondria. Lipid peroxide detoxification relies heavily on the glutathione (GSH) system, which includes the enzyme GPX4 and the GSH/GSSG balance. Furthermore, the function of the mitochondrial GSH transporter SLC25A39 in preserving mitochondrial GSH levels is highlighted. The effectiveness of ferroptosis inhibitors, including Liproxstatin-1 and Fer-1, to stop lipid peroxidation and stop cell death is highlighted. On the other hand, it has been demonstrated that ferroptosis inducers such as RSL3 interfere with these defenses. The role of NAD(P)H and the elements of the electron transport chain (such as CoQ10 and DHODH) in preserving redox homeostasis is also depicted in the picture. The balance between pro- and anti-ferroptotic components is highlighted in this picture, which offers a thorough summary of the molecular pathways and regulatory mechanisms that control ferroptosis in endothelial cells
Paper: Ferroptosis: a key driver and therapeutic target in the pathogenesis of acute respiratory distress syndrome. Mingjun Yao, et al. Front Immunol. 2025;16(NA). PMC12321553, F4
Pathway figure: Ferroptosis in endothelial cells
